Protein: TXNIP (thioredoxin interacting protein)
Species: Homo sapiens
Database: PhosphoSitePlus regulatory sites
Protein type: Apoptosis; Mitochondrial; Motility/polarity/chemotaxis; Tumor suppressor
UniProt: Q9H3M7

Modified sites with a known effect (3):
- S308 phosphorylation: GLSSRTSsMASRTSS | function: protein degradation | PMID 23453806
- T349 phosphorylation: HRLESPTtPLLDDMD | function: protein degradation; ubiquitination | PMID 31320475
- S361 phosphorylation: DMDGSQDsPIFMYAP | function: molecular association, regulation; intracellular localization | process: cell cycle regulation | protein binding: COPS5 (induced) | note: important for p27-Kip1 stabilization by TXNIP | PMID 30410860
